farnesyl pyrophosphate
organism not stated, Comparative Toxicogenomics Database, MeSH C004808

Farnesyl pyrophosphate results in increased activity of protein:
- TRPV3 (PMID 21353389)
